Protein: rmt1
Species: Schizosaccharomyces pombe
Database: Gene Ontology annotations (PomBase)
Regulator gene: SPAC890.07c, protein arginine N-methyltransferase Rmt1

Targets (1):
- pab2 (SPBC16E9.12c), poly(A)-binding protein Pab2: target of protein-arginine omega-N asymmetric methyltransferase activity, mutant phenotype, PMID 17213188
